Adenylate_cyclase
Type: protein family
Organism: Homo sapiens
Identifier: SIGNOR-PF92
Members: ADCY6, ADCY3, ADCY9, ADCY5, ADCY8, ADCY7, ADCY2, ADCY1, ADCY4, ADCY10

Targets:
Adenylate_cyclase (protein family) up-regulates the quantity of 3',5'-cyclic AMP (small molecule) by chemical modification. PMID 11376933
Adenylate_cyclase (protein family) down-regulates the quantity of ATP (small molecule) by chemical modification. PMID 11376933